Curated chemical-gene interactions, Comparative Toxicogenomics Database
Organism: Oryctolagus cuniculus

The compound results in decreased expression of protein:
- ACTA2, LMNA, VIM (PMID 16920414)

The compound results in decreased activity of protein:
- MTOR, RPS6KB1 (PMID 19108833)
- MPO (PMID 1336536)

The compound results in decreased phosphorylation of protein:
- MTOR, RPS6KB1 (PMID 19108833)

Interactions in context:
- the compound inhibits the reaction [FKBP1A protein binds to RYR1 protein] (PMID 16411661)
- the compound inhibits the reaction [dibromodiphenyl ether analog promotes the reaction [Ryanodine binds to and results in increased activity of RYR1 protein]] (PMID 21106467)

Effects on cell and tissue processes:
- the compound results in decreased cell cycle, in Aorta, Muscle, Smooth, Vascular (PMID 18838155)
- the compound results in decreased cell population proliferation, in Iliac Artery, Muscle, Smooth, Vascular (PMID 16920414)

Compound: Sirolimus (MeSH D020123)
